PIN1
Organism: Homo sapiens

Complexes listed under this subunit:
- MAPT, PIN1 [PDB; PDB:1i8h]
- PIN1, CPEB1 [PDB; PDB:2n1o]
- PRKCB, PIN1 [PDB; PDB:8sg2]
- PIN1 x2 [PDB; PDB:9inp, PDB:3ikg, PDB:8vjd, PDB:6dun, PDB:7f0m, PDB:3ikd, PDB:8w11, PDB:4tyo]